FH (Homo sapiens): relations recorded in HumanCyc
Pathway Commons derived these pairs by rule from the database's reactions. Any PMIDs belong to those reactions, and may not test the pair.

FH catalyses a step that follows the step catalysed by ADSL [PMID 409634, 1302001, 2004782, 16973378, 22812634]; ASL [PMID 409634, 3463959, 6784763, 11747432, 12408190]; FAH [PMID 409634, 1998338, 2195095].
FH catalyses a step that precedes the step catalysed by ME1 [PMID 409634, 1993674, 16774737, 17111171, 17111172]; ME2 [PMID 409634, 1993674, 7757881, 8200987, 12121650, 12962632 and 10 more]; ME3 [PMID 409634, 1993674, 7818469, 8200987, 14596586, 16774737 and 9 more].